MIR4694 (Homo sapiens): relations recorded in Comparative Toxicogenomics Database

MIR4694 is affected by chromium(6+) [PMID 35101437]; sodium arsenite [PMID 25879800, 28972549].